MNXR200876: reaction in the MetaNetX namespace

Reaction: NADH (MNXM10) + 3-oxopropanoate (MNXM1368841) + 2 H(+) (MNXM1) = malonaldehyde (MNXM1108374) + NAD(+) (MNXM8) + H2O (WATER)
Mass and charge balanced.
Compounds:
- NADH (MNXM10; chebi:57945), C21H27N7O14P2, charge -2, SMILES NC(=O)C1=CN([C@@H]2O[C@H](COP(=O)([O-])OP(=O)([O-])OC[C@H]3O[C@@H](N4C=NC5=C4N=CN=C5N)[C@H](O)[C@@H]3O)[C@@H](O)[C@H]2O)C=CC1
- 3-oxopropanoate (MNXM1368841; chebi:33190), C3H3O3, charge -1, SMILES O=CCC(=O)[O-]
- H(+) (MNXM1; mnx:PROTON), H, charge 1, SMILES [H+]
- malonaldehyde (MNXM1108374; chebi:566274), C3H4O2, charge 0, SMILES O=CCC=O
- NAD(+) (MNXM8; chebi:57540), C21H26N7O14P2, charge -1, SMILES NC(=O)C1=CC=C[N+]([C@@H]2O[C@H](COP(=O)([O-])OP(=O)([O-])OC[C@H]3O[C@@H](N4C=NC5=C4N=CN=C5N)[C@H](O)[C@@H]3O)[C@@H](O)[C@H]2O)=C1
- H2O (WATER; mnx:WATER), H2O, charge 0, SMILES [H]O[H]

The same reaction in each source database:
- Rhea 67252: malonaldehyde + NAD(+) + H2O = 3-oxopropanoate + NADH + 2 H(+)
